Organism: Homo sapiens
Source: CORUM
Cell line: HEK293 cells
Purification: coimmunoprecipitation
Reference: PMID 17185389

Subunits (2):
- MKS1 (MKS transition zone complex subunit 1): Tectonic-like complex member MKS1
- TMEM67 (transmembrane protein 67): Meckelin

Complex: MKS1-TMEM67 complex
Functions: cilium assembly
